UBA4 (SGD:S000001153)
Organism: Saccharomyces cerevisiae S288C
Type: Gene Ontology causal activity model

Annotated activities:
- UBA4 has URM1 activating enzyme activity; part of tRNA thio-modification [direct assay, mutant phenotype: PMID 10713047, PMID 19145231]
- UBA4 has URM1 activating enzyme activity [direct assay: PMID 10713047]
- UBA4 acts in cell budding [genetic interaction: PMID 14551258]
- UBA4 acts in invasive growth in response to glucose limitation [genetic interaction: PMID 14551258]
- UBA4 acts in tRNA wobble position uridine thiolation [mutant phenotype: PMID 19145231]
- UBA4 acts in protein urmylation (input AHP1) [mutant phenotype: PMID 14555475]
- UBA4 acts in protein urmylation [direct assay: PMID 10713047]
- UBA4 acts in cellular response to oxidative stress [mutant phenotype: PMID 14555475]
- UBA4 acts in regulation of pseudohyphal growth [mutant phenotype: PMID 22043304]
- UBA4 has sulfurtransferase activity [mutant phenotype: PMID 19145231]
- UBA4 has thiosulfate-cyanide sulfurtransferase activity [direct assay: PMID 19864628]
- UBA4 has zinc ion binding [automatically integrated combinatorial: PMID 30358795]
Other statements:
- UBA4 (located in cytoplasm) [high throughput direct assay: PMID 14562095]